procymidone
organism not stated, Comparative Toxicogenomics Database, MeSH C035988

Interactions in context:
- [Flutamide co-treated with procymidone co-treated with vinclozolin] inhibits the reaction [Metribolone results in increased activity of AR protein] (PMID 20132345)
- procymidone inhibits the reaction [Metribolone results in increased activity of AR protein] (PMID 12563111, 20132345)
